Regulon: BglR regulon
Organism: Vibrio vulnificus CMCP6
Source: RegPrecise 3
Regulator type: Transcription factor
Regulation mode: repressor
Size: 7 genes in 2 operons
Method: comparative genomics reconstruction; positions are relative to the first gene's start codon
Biological process: Beta-glucosides utilization
Effector: Beta-glucoside
Regulator family: LacI
Regulator locus tag: VV21282
Regulog: BglR - Vibrionales

Regulated operons:
Operon bglP
  Site: AAATGAAACCGATTTCAAAT at -164 (score 6)
  bglP (VV21281): Predicted porin for beta-glucosides
Operon bglR-bglE-bglF-bglG-bglB-bglK
  Site: GCATGAAAGCGGTTTCGAAA at -48 (score 5.6)
  bglR (VV21282): Transcriptional regulator for beta-glucoside utilization, LacI family
  bglE (VV21283): Predicted beta-glucoside ABC transporter, periplasmic component
  bglF (VV21284): Predicted beta-glucoside ABC transporter, permease component
  bglG (VV21286): Predicted beta-glucoside ABC transporter, permease component
  bglB (VV21287): Beta-glucosidase (EC 3.2.1.21)
  bglK (VV21288): Predicted beta-glucoside ABC transporter, ATP-binding protein
